DTTP biosynthesis in Xylella fastidiosa (strain Temecula1 / ATCC 700964)

Class: Pyrimidine metabolism

Member: Thymidylate synthase, gene thyA (PD_1364), UniProt Q87BT4, EC 2.1.1.45
  dUMP + (6R)-5,10-methylene-5,6,7,8-tetrahydrofolate = 7,8-dihydrofolate + dTMP [RHEA:12104]
  Location: Cytoplasm
  Evidence for the pathway: by sequence model
